Curated chemical-gene interactions, Comparative Toxicogenomics Database
Organism: Mus musculus

The compound results in decreased expression of protein:
- Il1b, Il6, Ticam1, Tlr4, Tnf (PMID 32768653)

The compound results in decreased activity of protein:
- Tlr4 (PMID 35527008)

Interactions in context:
- the compound inhibits the reaction [AGT protein affects the localization of RELA protein] (PMID 34516974)
- the compound inhibits the reaction [AGT protein results in decreased expression of TREM2 protein] (PMID 34516974)
- the compound inhibits the reaction [AGT protein results in increased expression of CD86 protein] (PMID 34516974)
- the compound inhibits the reaction [AGT protein results in increased expression of MYD88 protein] (PMID 34516974)
- the compound inhibits the reaction [AGT protein results in increased expression of NOS2 protein] (PMID 34516974)
- the compound inhibits the reaction [AGT protein results in increased expression of TLR4 protein] (PMID 34516974)
- the compound inhibits the reaction [AGT protein results in increased secretion of IL1B protein] (PMID 34516974)
- the compound inhibits the reaction [AGT protein results in increased secretion of IL6 protein] (PMID 34516974)
- the compound inhibits the reaction [AGT protein results in increased secretion of TNF protein] (PMID 34516974)
- the compound promotes the reaction [AHR gene mutant form inhibits the reaction [[[Air Pollutants results in increased abundance of Particulate Matter] which results in increased abundance of Polycyclic Aromatic Hydrocarbons] which results in increased expression of IL33 mRNA]] (PMID 35527008)
- the compound inhibits the reaction [Cyclosporine results in increased expression of ATF3 mRNA] (PMID 27585667)
- the compound inhibits the reaction [Cyclosporine results in increased expression of CCL2 mRNA] (PMID 23958496, 27585667)
- the compound inhibits the reaction [Lipopolysaccharides results in increased expression of CCL2 mRNA] (PMID 23958496)
- the compound inhibits the reaction [Tacrolimus results in increased expression of CCL2 mRNA] (PMID 23958496)
- the compound inhibits the reaction [Cyclosporine results in increased expression of CCL5 mRNA] (PMID 23958496, 27585667)
- the compound inhibits the reaction [Lipopolysaccharides results in increased expression of CCL5 mRNA] (PMID 23958496)
- the compound inhibits the reaction [Tacrolimus results in increased expression of CCL5 mRNA] (PMID 23958496)
- the compound inhibits the reaction [lipopolysaccharide, Escherichia coli O111 B4 results in increased expression of CD86 protein] (PMID 34516974)
- the compound inhibits the reaction [Cyclosporine results in increased expression of COL1A2 mRNA] (PMID 27585667)
- the compound inhibits the reaction [Cyclosporine results in increased expression of CXCL10 mRNA] (PMID 27585667)
- the compound inhibits the reaction [Cyclosporine results in increased expression of DDIT3 mRNA] (PMID 27585667)
- the compound inhibits the reaction [Cyclosporine results in increased expression of ERN1 protein] (PMID 27585667)
- the compound inhibits the reaction [Cyclosporine results in increased expression of FN1 mRNA] (PMID 27585667)
- the compound inhibits the reaction [Cyclosporine results in increased expression of HAVCR1 mRNA] (PMID 27585667)
- the compound inhibits the reaction [Cyclosporine results in increased expression of ICAM1 mRNA] (PMID 27585667)
- [the compound co-treated with cordycepin] inhibits the reaction [Lipopolysaccharides results in increased expression of IL1B mRNA] (PMID 25342887)
- [the compound co-treated with cordycepin] inhibits the reaction [Lipopolysaccharides results in increased expression of IL1B protein] (PMID 25342887)
- [the compound co-treated with cordycepin] inhibits the reaction [Lipopolysaccharides results in increased secretion of IL1B protein] (PMID 25342887)
- [the compound co-treated with diallyl trisulfide] inhibits the reaction [Lipopolysaccharides results in increased expression of IL1B mRNA] (PMID 25500681)
- the compound inhibits the reaction [Acrylamide results in increased secretion of IL1B protein] (PMID 37037409)
- the compound inhibits the reaction [lipopolysaccharide, Escherichia coli O111 B4 results in increased expression of IL1B protein] (PMID 34516974)
- the compound inhibits the reaction [Lipopolysaccharides results in increased expression of and results in increased secretion of IL1B protein] (PMID 25500681)
- the compound inhibits the reaction [Lipopolysaccharides results in increased expression of IL1B mRNA] (PMID 25500681)
- the compound inhibits the reaction [Methamphetamine results in increased expression of IL1B protein] (PMID 32768653)
- the compound inhibits the reaction [Paraquat results in increased expression of IL1B mRNA] (PMID 30584891)
- the compound promotes the reaction [diallyl trisulfide inhibits the reaction [Lipopolysaccharides results in increased secretion of IL1B protein]] (PMID 25500681)
- the compound inhibits the reaction [[[Air Pollutants results in increased abundance of Particulate Matter] which results in increased abundance of Polycyclic Aromatic Hydrocarbons] which results in increased expression of IL33 mRNA] (PMID 35527008)
- the compound inhibits the reaction [Cyclosporine results in increased expression of IL6 mRNA] (PMID 27585667)
- the compound inhibits the reaction [lipopolysaccharide, Escherichia coli O111 B4 results in increased expression of IL6 protein] (PMID 34516974)
- the compound inhibits the reaction [Lipopolysaccharides results in increased expression of IL6 mRNA] (PMID 16373689)
- the compound inhibits the reaction [Lipopolysaccharides results in increased secretion of IL6 protein] (PMID 16373689)
- the compound inhibits the reaction [Methamphetamine results in increased expression of IL6 protein] (PMID 32768653)
- the compound inhibits the reaction [Paraquat results in increased expression of IL6 mRNA] (PMID 30584891)
- the compound inhibits the reaction [Cyclosporine results in increased expression of JUN protein modified form] (PMID 27585667)
- the compound inhibits the reaction [Cyclosporine results in increased expression of LCN2 mRNA] (PMID 27585667)
- the compound inhibits the reaction [Acrylamide results in increased expression of LRRK2 protein] (PMID 37037409)
- the compound inhibits the reaction [Heme promotes the reaction [TLR4 protein binds to LY96 protein]] (PMID 36115635)
- the compound inhibits the reaction [benzanthrone results in increased phosphorylation of LYN protein] (PMID 28495615)
- the compound inhibits the reaction [Lipopolysaccharides results in increased phosphorylation of MAPK1 protein] (PMID 16373689)
- the compound inhibits the reaction [Lipopolysaccharides results in increased phosphorylation of MAPK3 protein] (PMID 16373689)
- the compound inhibits the reaction [benzanthrone results in increased expression of MYD88 protein] (PMID 28495615)
- the compound inhibits the reaction [Cyclosporine results in increased expression of MYD88 mRNA] (PMID 27585667)
- the compound inhibits the reaction [Heme promotes the reaction [TLR4 protein binds to MYD88 protein]] (PMID 36115635)
- the compound inhibits the reaction [lipopolysaccharide, Escherichia coli O111 B4 results in increased expression of MYD88 protein] (PMID 34516974)
- the compound inhibits the reaction [Paraquat results in increased expression of MYD88 protein] (PMID 30584891)
- the compound inhibits the reaction [Cyclosporine results in increased expression of NFKBIA protein] (PMID 27585667)
- the compound inhibits the reaction [Cyclosporine results in increased phosphorylation of NFKBIA protein] (PMID 23958496)
- the compound inhibits the reaction [K-12 lipopolysaccharide results in increased degradation of NFKBIA protein] (PMID 29175419)
- the compound inhibits the reaction [potassium tetraperoxochromate results in increased degradation of NFKBIA protein] (PMID 29175419)
- the compound inhibits the reaction [Tacrolimus results in increased phosphorylation of NFKBIA protein] (PMID 23958496)
- [the compound co-treated with cordycepin] inhibits the reaction [Lipopolysaccharides results in increased expression of NOS2 mRNA] (PMID 25342887)
- [the compound co-treated with cordycepin] inhibits the reaction [Lipopolysaccharides results in increased expression of NOS2 protein] (PMID 25342887)
- the compound inhibits the reaction [lipopolysaccharide, Escherichia coli O111 B4 results in increased expression of NOS2 protein] (PMID 34516974)
- the compound inhibits the reaction [Lipopolysaccharides results in increased expression of NOS2 protein] (PMID 25500681)
- the compound inhibits the reaction [Paraquat results in increased expression of NOS2 mRNA] (PMID 30584891)
- the compound promotes the reaction [diallyl trisulfide inhibits the reaction [Lipopolysaccharides results in increased expression of NOS2 protein]] (PMID 25500681)
- [the compound co-treated with cordycepin] inhibits the reaction [Lipopolysaccharides results in increased expression of PTGS2 mRNA] (PMID 25342887)
- [the compound co-treated with cordycepin] inhibits the reaction [Lipopolysaccharides results in increased expression of PTGS2 protein] (PMID 25342887)
- the compound inhibits the reaction [Lipopolysaccharides results in increased expression of PTGS2 protein] (PMID 25500681)
- the compound promotes the reaction [diallyl trisulfide inhibits the reaction [Lipopolysaccharides results in increased expression of PTGS2 protein]] (PMID 25500681)
- the compound inhibits the reaction [K-12 lipopolysaccharide results in increased activity of RELA protein] (PMID 29175419)
- the compound inhibits the reaction [linsidomine affects the activity of RELA protein] (PMID 29175419)
- the compound inhibits the reaction [lipopolysaccharide, Escherichia coli O111 B4 affects the localization of RELA protein] (PMID 34516974)
- the compound inhibits the reaction [potassium tetraperoxochromate results in increased activity of RELA protein] (PMID 29175419)
- the compound inhibits the reaction [Cyclosporine results in increased expression of SERPINE1 mRNA] (PMID 27585667)
- the compound inhibits the reaction [Cyclosporine results in increased expression of STAT3 protein] (PMID 27585667)
- the compound inhibits the reaction [benzanthrone results in increased phosphorylation of SYK protein] (PMID 28495615)
- the compound inhibits the reaction [Cyclosporine results in increased expression of TGFB1 mRNA] (PMID 27585667)
- the compound inhibits the reaction [Acrylamide results in increased expression of TLR4 protein] (PMID 37037409)
- the compound inhibits the reaction [benzanthrone results in increased expression of TLR4 protein] (PMID 28495615)
- the compound inhibits the reaction [Cyclosporine results in increased expression of TLR4 mRNA] (PMID 27585667)
- the compound inhibits the reaction [Cyclosporine results in increased expression of TLR4 protein] (PMID 27585667)
- the compound inhibits the reaction [lipopolysaccharide, Escherichia coli O111 B4 results in increased expression of TLR4 protein] (PMID 34516974)
- the compound inhibits the reaction [Paraquat results in increased expression of TLR4 protein] (PMID 30584891)
- [the compound co-treated with cordycepin] inhibits the reaction [Lipopolysaccharides results in increased expression of TNF mRNA] (PMID 25342887)
- [the compound co-treated with cordycepin] inhibits the reaction [Lipopolysaccharides results in increased expression of TNF protein] (PMID 25342887)
- [the compound co-treated with cordycepin] inhibits the reaction [Lipopolysaccharides results in increased secretion of TNF protein] (PMID 25342887)
- [the compound co-treated with diallyl trisulfide] inhibits the reaction [Lipopolysaccharides results in increased expression of TNF mRNA] (PMID 25500681)
- the compound inhibits the reaction [Acrylamide results in increased secretion of TNF protein] (PMID 37037409)
- the compound inhibits the reaction [lipopolysaccharide, Escherichia coli O111 B4 results in increased expression of TNF protein] (PMID 34516974)
- the compound inhibits the reaction [Lipopolysaccharides results in increased expression of and results in increased secretion of TNF protein] (PMID 25500681)
- the compound inhibits the reaction [Lipopolysaccharides results in increased expression of TNF mRNA] (PMID 16373689, 25500681)
- the compound inhibits the reaction [Lipopolysaccharides results in increased secretion of TNF protein] (PMID 16373689)
- the compound inhibits the reaction [lipoteichoic acid results in increased secretion of TNF protein] (PMID 16373689)
- the compound inhibits the reaction [Paclitaxel results in increased secretion of TNF protein] (PMID 16373689)
- the compound inhibits the reaction [Paraquat results in increased expression of TNF mRNA] (PMID 30584891)
- the compound inhibits the reaction [potassium tetraperoxochromate results in increased secretion of TNF protein] (PMID 29175419)
- the compound promotes the reaction [diallyl trisulfide inhibits the reaction [Lipopolysaccharides results in increased secretion of TNF protein]] (PMID 25500681)
- the compound inhibits the reaction [Cyclosporine results in increased expression of TNFRSF12A mRNA] (PMID 27585667)
- the compound inhibits the reaction [Cyclosporine results in increased expression of TNFRSF12A protein] (PMID 27585667)
- the compound inhibits the reaction [lipopolysaccharide, Escherichia coli O111 B4 results in decreased expression of TREM2 protein] (PMID 34516974)
- the compound inhibits the reaction [Cyclosporine results in increased expression of VCAM1 mRNA] (PMID 27585667)

Effects on cell and tissue processes:
- the compound inhibits the reaction [[Lipopolysaccharides affects cellular calcium ion homeostasis] which results in increased abundance of Calcium], in Microglia, Cell Line, Transformed, Intracellular Space (PMID 27246103)
- the compound inhibits the reaction [benzanthrone results in increased lipid catabolic process], in Macrophages (PMID 28495615)
- [the compound co-treated with cordycepin] inhibits the reaction [[Lipopolysaccharides results in increased nitric oxide biosynthetic process] which results in increased abundance of and results in increased secretion of Nitric Oxide], in RAW 264.7 Cells (PMID 25342887)
- the compound inhibits the reaction [Lipopolysaccharides results in increased nitric oxide biosynthetic process], in Macrophages, Cell Line (PMID 25500681)
- the compound promotes the reaction [diallyl trisulfide inhibits the reaction [Lipopolysaccharides results in increased nitric oxide biosynthetic process]], in Macrophages, Cell Line (PMID 25500681)
- the compound inhibits the reaction [Paraquat results in increased positive regulation of inflammatory response], in Microglia, Cell Line, Transformed (PMID 30584891)
- the compound inhibits the reaction [Cyclosporine results in increased positive regulation of JNK cascade], in Kidney (PMID 27585667)
- the compound inhibits the reaction [Cyclosporine results in increased positive regulation of macrophage chemotaxis], in Kidney (PMID 27585667)
- the compound inhibits the reaction [HMGB1 protein results in increased positive regulation of neuron apoptotic process], in Brain, Microglia, Cell Line, Neurons (PMID 39357688)
- the compound inhibits the reaction [K-12 lipopolysaccharide results in increased positive regulation of NF-kappaB transcription factor activity], in RAW 264.7 Cells (PMID 29175419)
- the compound inhibits the reaction [linsidomine results in increased positive regulation of NF-kappaB transcription factor activity], in RAW 264.7 Cells (PMID 29175419)
- the compound inhibits the reaction [potassium tetraperoxochromate results in increased positive regulation of NF-kappaB transcription factor activity], in RAW 264.7 Cells (PMID 29175419)
- the compound inhibits the reaction [nonylphenol results in increased positive regulation of nitric oxide biosynthetic process], in Microglia, Cell Line, Transformed (PMID 30481583)
- the compound inhibits the reaction [nonylphenol results in increased positive regulation of prostaglandin biosynthetic process], in Microglia, Cell Line, Transformed (PMID 30481583)
- the compound inhibits the reaction [[nonylphenol results in increased positive regulation of prostaglandin biosynthetic process] which results in increased abundance of Dinoprostone], in Microglia, Cell Line, Transformed (PMID 30481583)
- the compound inhibits the reaction [Paraquat results in increased positive regulation of protein import into nucleus], in Microglia, Cell Line, Transformed (PMID 30584891)
- the compound inhibits the reaction [[Paraquat results in increased positive regulation of protein import into nucleus] which affects the localization of RELA protein], in Microglia, Cell Line, Transformed (PMID 30584891)
- the compound inhibits the reaction [Cyclosporine results in increased positive regulation of T cell chemotaxis], in Kidney (PMID 27585667)
- the compound inhibits the reaction [Lipopolysaccharides results in increased prostaglandin biosynthetic process], in Macrophages, Cell Line (PMID 25500681)
- the compound promotes the reaction [diallyl trisulfide inhibits the reaction [Lipopolysaccharides results in increased prostaglandin biosynthetic process]], in Macrophages, Cell Line (PMID 25500681)
- [the compound co-treated with cordycepin] inhibits the reaction [[Lipopolysaccharides results in increased prostaglandin production involved in inflammatory response] which results in increased abundance of and results in increased secretion of Dinoprostone], in RAW 264.7 Cells (PMID 25342887)
- the compound inhibits the reaction [[AGT protein affects protein import into nucleus] which results in increased import of RELA protein], in Microglia, Cell Line, Transformed, Cell Nucleus (PMID 34516974)
- the compound inhibits the reaction [benzanthrone results in increased protein oxidation], in Macrophages (PMID 28495615)
- the compound inhibits the reaction [Cyclosporine results in decreased urate metabolic process], in Plasma (PMID 27585667)
- the compound inhibits the reaction [[Cyclosporine results in decreased urate metabolic process] which results in increased abundance of Urea], in Plasma (PMID 27585667)

Compound: ethyl 6-(N-(2-chloro-4-fluorophenyl)sulfamoyl)cyclohex-1-ene-1-carboxylate (MeSH C507035)
